Relations of Homo sapiens YY2 in Comparative Toxicogenomics Database, through Pathway Commons

YY2 is affected by 5-aza-2'-deoxycytidine [PMID 19026728]; paraoxon [PMID 24413757]; urethane [PMID 28818685].